# YWHAQ-CALM1-CABIN1 complex

Organism: Homo sapiens

## Subunits
Calcineurin-binding protein cabin-1 (CABIN1, UniProt Q9Y6J0). May be required for replication-independent chromatin assembly. May serve as a negative regulator of T-cell receptor (TCR) signaling via inhibition of calcineurin. Inhibition of activated calcineurin is dependent on both PKC and calcium signals
Calmodulin-1 (CALM1, UniProt P0DP23). Calmodulin mediates the control of a large number of enzymes, ion channels, aquaporins and other proteins through calcium-binding. Among the enzymes to be stimulated by the calmodulin-calcium complex are a number of protein kinases and phosphatases. Together with CCP110 and centrin, is involved in a genetic pathway that regulates the centrosome cycle and progression through cytokinesis (PubMed:16760425). Mediates calcium-dependent inactivation of CACNA1C (PubMed:26969752). Positively regulates calcium-activated potassium channel activity of KCNN2 (PubMed:27165696).
14-3-3 protein theta (YWHAQ, UniProt P27348). Adapter protein implicated in the regulation of a large spectrum of both general and specialized signaling pathways. Binds to a large number of partners, usually by recognition of a phosphoserine or phosphothreonine motif. Binding generally results in the modulation of the activity of the binding partner. Negatively regulates the kinase activity of PDPK1.